homoserine kinase (Homoserine kinase, thrB, UniProt P00547)

Organism: Escherichia coli K-12
EC: 2.7.1.39
Copies in the complex: 2

Reactions catalysed:
L-Homoserine + Adenosine triphosphate => Adenosine diphosphate + Hydrogen Ion + O-Phosphohomoserine

Function:
Involved in ATP binding. Catalyzes the ATP-dependent phosphorylation of L- homoserine to L-homoserine phosphate. Is also able to phosphorylate the hydroxy group on gamma-carbon of L-homoserine analogs when the functional group at the alpha-position is a carboxyl, an ester, or even a hydroxymethyl group. Neither L- threonine nor L-serine are substrates of the enzyme.